Non-canonical NFKB activation pathway
Manipulation of Non-canonical NF-κB Signaling by Non-oncogenic Viruses. Justyna Struzik, et al. Arch Immunol Ther Exp (Warsz). 2019;67(1):41-48. PMC6433803, F1

Non-canonical NF-κB activation pathway. In unstimulated cells, NIK kinase is constitutively degraded by cIAP1/2–TRAF2–TRAF3 E3 ubiquitin (Ub) ligase complex. Upon receptor stimulation, TRAF3 undergoes degradation via the activity TRAF2 and cIAP1/2. Thus, NIK is stabilized and accumulates into the cytoplasm. NIK, in turn, activates IKKα kinase. Both NIK and IKKα trigger RelB-associated p100 precursor protein phosphorylation and its subsequent proteasomal processing to active p52 subunit. As a result, RelB/p52 heterodimers translocate to the nucleus to regulate transcription of target genes

Text mining of the figure suggests these Homo sapiens genes: TRAF2, TRAF3, RELB
